Polychlorinated Biphenyls
Salmo salar, Comparative Toxicogenomics Database, MeSH D011078

Polychlorinated Biphenyls metabolite affects the expression of mRNA:
- AHR, ARNT, CYP1A1 (PMID 17207528)

Polychlorinated Biphenyls affects the expression of mRNA:
- AHR2A (PMID 16916039)

Polychlorinated Biphenyls results in increased expression of mRNA:
- CYP1A (PMID 16051526)

Polychlorinated Biphenyls metabolite affects the expression of protein:
- CYP3A (PMID 17207528)
